MNXR199532: reaction in the MetaNetX namespace

Reaction: aldehydo-D-glucose + a primary amine = an N-(1-deoxy-D-fructos-1-yl)amine + H2O
Not balanced or not checked.

The same reaction in each source database:
- MetaCyc RXN-22782: aldehydo-D-glucose + a primary amine => an N-(1-deoxy-D-fructos-1-yl)amine + H2O
